Reaction: 1,2-Diacyl-sn-glycerol(18:2(9Z,12Z)/16:0) + (9Z)-hexadecenoyl-CoA = Triacylglycerol (18:2(9Z,12Z)/16:0/16:1(9Z)) + CoA
Not balanced or not checked.

The same reaction in each source database:
- BiGG: Coenzyme A + Triacylglycerol (18:2(9Z,12Z)/16:0/16:1(9Z)) = Hexadecenoyl-CoA (n-C16:1CoA) + 1,2-Diacyl-sn-glycerol(18:2(9Z,12Z)/16:0)

Names: Acyl-CoA: diacylglycerol acyltransferase (18:2(9Z,12Z)/16:0/16:1(9Z))

Source identifiers: BiGG ACOADAGAT_LNA_PALM_HDE_c
MetaNetX MNXR154293
